Relations of Homo sapiens CCNB3 in Comparative Toxicogenomics Database, through Pathway Commons
Pathway Commons computed the links between genes from records about chemicals. Many just mean that two genes share a chemical or a treatment in the cited papers.

CCNB3 is affected by CGP 52608 [PMID 28238834]; FR900359 [PMID 37730182]; N(alpha)-methyl-L-tryptophan [PMID 31054353]; N-Nitrosopyrrolidine [PMID 32234424]; S-(1,2-dichlorovinyl)-L-cysteine [PMID 35811015]; benzo[a]pyrene [PMID 27901495]; bisphenol A [PMID 35628146]; niclosamide [PMID 36318118]; rotenone [PMID 29955902]; sodium arsenite [PMID 25879800]; sunitinib [PMID 31533062]; valproic acid [PMID 25979313, 28001369].
CCNB3 is in a complex with RORA.